Melibiose Utilization

Functional roles, each with the reactions it catalyses.

Alpha-galactosidase (EC 3.2.1.22)
  rxn00817: H2O + Melibiose => D-Glucose + Galactose
  rxn00818: H2O + Melitose <=> Sucrose + Galactose
  rxn02596: H2O + Stachyose <=> Galactose + Melitose
  rxn03838: H2O + Manninotriose <=> Galactose + Melibiose
Melibiose carrier protein, Na+/melibiose symporter
  rxn05612: H+ [outside] + Melibiose [outside] <=> H+ [inside] + Melibiose [inside]

Class: Carbohydrates > Di- and oligosaccharides